Metabolic pathway related to biomarkers
Metabolite Profile Changes in Different Regions of Rat Brain Affected by Ephedra sinica. Zhou Liao, et al. Evid Based Complement Alternat Med. 2020;2020:8358039. PMC7201840, F5

Metabolic pathway related to biomarkers. Metabolites highlighted in red are biomarkers. Metabolites in the green area participate in phospholipid metabolism. Metabolites in the red area participate in amino acid metabolism.

Text mining of the figure suggests these Homo sapiens genes: GYPC, PC
